Pathway figure: High-Throughput Proteomic Analysis of Human Dermal Fibroblast Response to Different Blood Derivatives: Autologous Topical Serum Derived from Plasma Rich in Growth Factors (PRGF) versus Leukocyte- and Platelet-Rich Plasma (L-PRP)
Paper: High-Throughput Proteomic Analysis of Human Dermal Fibroblast Response to Different Blood Derivatives: Autologous Topical Serum Derived from Plasma Rich in Growth Factors (PRGF) versus Leukocyte- and Platelet-Rich Plasma (L-PRP). Eduardo Anitua, et al. Biomolecules. 2022 Jul;12(7):1002. PMC9313262, F5
Possible Homo sapiens genes, matched automatically to the figure's text: VWF, VIM, TTK, TNC, ARHGAP18, AURKA, SERPINB2, CALM1, PLAUR, DCBLD2, NOP2, ITGA2, KIF11, MAP2K3

Caption: Ingenuity Pathway Analysis (IPA) of deregulated proteins related to vascular endothelial growth factor (VEGF) signaling in human dermal fibroblasts (HDFs) treated with Endoret serum (ES) extract. This figure shows that VEGF could induce the overexpression of at least fourteen proteins.
